# putrescine---pyruvate transaminase
KEGG ortholog K12256
Symbol: spuC
EC: 2.6.1.113

Reactions catalysed:
* Putrescine + Pyruvate <=> 4-Aminobutyraldehyde + L-Alanine (R08714)

Pathways:
* Arginine and proline metabolism (map00330)
* Metabolic pathways (map01100)

Functional classification:
* KEGG Orthology (KO) > Brite Hierarchies > Protein families: metabolism > Amino acid related enzymes
* Enzymes > 2. Transferases > 2.6  Transferring nitrogenous groups > 2.6.1  Transaminases > 2.6.1.113  putrescine---pyruvate transaminase
* Amino acid related enzymes > Aminotransferase (transaminase) > Class III

Genes in model organisms:
* Pseudomonas aeruginosa PAO1: PA0221, spuC

Cross-references:
* COG: COG0161

References:
* Chou HT et al. Transcriptome analysis of agmatine and putrescine catabolism in Pseudomonas aeruginosa PAO1. J Bacteriol 190:1966-75 (2008) PMID:18192388
* Lu CD et al. Functional analysis and regulation of the divergent spuABCDEFGH-spuI operons for polyamine uptake and utilization in Pseudomonas aeruginosa PAO1. J Bacteriol 184:3765-73 (2002) PMID:12081945
